MNXR164780: reaction in the MetaNetX namespace

Reaction: diphosphate + AMP + an ultra-long-chain omega-hydroxy fatty acyl-CoA = ATP + CoA + an ultra-long-chain omega-hydroxy fatty acid
Not balanced or not checked.
EC numbers: 6.2.1.M34

The same reaction in each source database:
- MetaCyc RXN-20390: an ultra-long-chain omega-hydroxy fatty acid + ATP + coenzyme A => an ultra-long-chain omega-hydroxy fatty acyl-CoA + AMP + diphosphate
